A biochemical reaction

## Equation
trans-Aconitate <=> Itaconate + CO2

## Compounds
- CO2 (C00011, CO2)
- Itaconate (C00490, C5H6O4)
- trans-Aconitate (C02341, C6H6O6)

## Substrate-product pairs
- Itaconate / trans-Aconitate (RC00667)

## Pathways
- C5-Branched dibasic acid metabolism (map00660)
- Metabolic pathways (map01100)

This reaction is trans-aconitate decarboxylase.
KEGG reaction R11749

## Enzymes
- trans-aconitate decarboxylase (EC 4.1.1.113)

## Orthologs
- trans-aconitate decarboxylase (TAD1, K22004)

## Cross-references
- RHEA: 57731

## References
- Geiser E et al. Ustilago maydis produces itaconic acid via the unusual intermediate trans-aconitate. Microb Biotechnol 9:116-26 (2016) PMID:26639528
